SynGO synapse annotation of Cacna1e
Organism: Rattus norvegicus
Type: Gene Ontology causal activity model
Rationale: Use of a well-documented specific blocker of this type of voltage gated calcium channel reduces evoked inhibitory postsynaptic currents and increased paired pulse ratios, implying a presynaptic origin. 8/2/2018 Pim - The effect on Ca2+ is not shown directly in these experiments. However, CACNA1E is a known VGCC. The presynaptic action of CACNA1E inhibitor on ca2+-dependent SV release implies that CACNA1E is involved in 'voltage-gated calcium channel activity involved in regulation of presynaptic cytosolic calcium levels (GO:0099626)'.. Experimental description: Methods: Most experiments were done on transverse rat brain slices taken through the middle anterior portion of the nRT
Gene products: Cacna1e

Annotated activities:
1. voltage-gated calcium channel activity involved in regulation of presynaptic cytosolic calcium levels, enabled by Cacna1e [patch-clamp recording, pharmacological assay: PMID 19193890]
   occurs in: GABA-ergic synapse (part of dorsal plus ventral thalamus) [PMID 19193890]